Enzyme: Grk5
Organism: Mus musculus
Source: iPTMnet
Note: the organism is that of the substrates

Substrates (phosphorylation sites) (1):
- Grk5 (G protein-coupled receptor kinase 5): S484 (UniProt); T485 (UniProt); PMID 17242355
